Pathway: pentose phosphate pathway
Organism: Rhizobium etli (strain ATCC 51251 / DSM 11541 / JCM 21823 / NBRC 15573 / CFN 42)

Class: Carbohydrate degradation

Sub-pathway: D-ribose 5-phosphate from D-ribulose 5-phosphate (non-oxidative stage)
Step 1 of 1: Ribose-5-phosphate isomerase A, gene rpiA (RHE_CH02380), UniProt Q2K7M6, EC 5.3.1.6
  aldehydo-D-ribose 5-phosphate = D-ribulose 5-phosphate [RHEA:14657]
  Function: Catalyzes the reversible conversion of ribose-5-phosphate to ribulose 5-phosphate.
  Evidence for the pathway: by sequence model

Sub-pathway: D-glyceraldehyde 3-phosphate and beta-D-fructose 6-phosphate from D-ribose 5-phosphate and D-xylulose 5-phosphate (non-oxidative stage)
Step 2 of 3: Transaldolase, gene tal (RHE_CH03667), UniProt Q2K414, EC 2.2.1.2
  D-sedoheptulose 7-phosphate + D-glyceraldehyde 3-phosphate = D-erythrose 4-phosphate + beta-D-fructose 6-phosphate [RHEA:17053]
  Location: Cytoplasm
  Function: Transaldolase involved in the non-oxidative phase in the pentose phosphate pathway. Catalyzes the reversible conversion of sedoheptulose-7-phosphate and D-glyceraldehyde 3-phosphate into erythrose-4-phosphate and beta-D-fructose 6-phosphate. Transaldolase is important for the balance of metabolites in the pentose-phosphate pathway.
  Evidence for the pathway: by sequence model
